MNXR195085: reaction in the MetaNetX namespace

Reaction: Arg-Leu-Arg-Gly-Gly-AMC + H2O = Arg-Leu-Arg-Gly-Gly + AMC
Not balanced or not checked.
Compounds:
- Arg-Leu-Arg-Gly-Gly-AMC (MNXM1137304; sabiorkM:31647)
- H2O (WATER; mnx:WATER), H2O, charge 0, SMILES [H]O[H]
- Arg-Leu-Arg-Gly-Gly (MNXM1137305; sabiorkM:31648)
- AMC (MNXM1137401; sabiorkM:31983)
EC numbers: 3.4.22.n14

The same reaction in each source database:
- SABIO-RK 15687: H2O + Arg-Leu-Arg-Gly-Gly-AMC = Arg-Leu-Arg-Gly-Gly + AMC
